# reactive-blue-5:hydrogen-peroxide oxidoreductase
KEGG reaction R10915

## Equation
Reactive Blue 5 + 2 Hydrogen peroxide <=> Phthalate + 2,2'-Disulfonyl azobenzene + 3-[(4-Amino-6-chloro-1,3,5-triazin-2-yl)amino]benzenesulfonate + 2 H2O

## Compounds
  H2O (C00001, H2O)
  Hydrogen peroxide (C00027, H2O2)
  Phthalate (C01606, C8H6O4)
  Reactive Blue 5 (C19693)
  2,2'-Disulfonyl azobenzene (C20938, C12H10N2O6S2)
  3-[(4-Amino-6-chloro-1,3,5-triazin-2-yl)amino]benzenesulfonate (C20939, C9H8ClN5O3S)

## Enzymes
  dye decolorizing peroxidase (EC 1.11.1.19)

## Comment
  incomplete reaction

## Cross-references
  RHEA: 28089
